Outer Membrane Pore-forming Protein III (OMPP-III) Superfamily (Transporter Classification Database)

B. L. Reddy and M. H. Saier, Jr., PLOS One, DOI: 10.1371; journal.pone.0152733, April 11, 2016
1.B.28 -
The Plastid Outer Envelope Porin of 24 kDa (OEP24) Family
1.B.47 -
The Plastid Outer Envelope Porin of 37 kDa (OEP37) Family